2-deoxy-D-ribose 1-phosphate degradation in Streptococcus pyogenes serotype M49 (strain NZ131)

Class: Carbohydrate degradation

Sub-pathway: D-glyceraldehyde 3-phosphate and acetaldehyde from 2-deoxy-alpha-D-ribose 1-phosphate
Step 1 of 2: Phosphopentomutase, gene deoB (Spy49_0705), UniProt B5XL08, EC 5.4.2.7
  2-deoxy-alpha-D-ribose 1-phosphate = 2-deoxy-D-ribose 5-phosphate [RHEA:27658]
  alpha-D-ribose 1-phosphate = D-ribose 5-phosphate [RHEA:18793]
  Cofactors: Mn(2+)
  Location: Cytoplasm
  Function: Isomerase that catalyzes the conversion of deoxy-ribose 1-phosphate (dRib-1-P) and ribose 1-phosphate (Rib-1-P) to deoxy-ribose 5-phosphate (dRib-5-P) and ribose 5-phosphate (Rib-5-P), respectively.
  Evidence for the pathway: by sequence model
Step 2 of 2: Deoxyribose-phosphate aldolase, gene deoC (Spy49_1540c), UniProt B5XID8, EC 4.1.2.4
  2-deoxy-D-ribose 5-phosphate = D-glyceraldehyde 3-phosphate + acetaldehyde [RHEA:12821]
  Location: Cytoplasm
  Evidence for the pathway: by sequence model
